MNXR188557: 2-Oxobutanoate dehydrogenase, cytosolic

Reaction: NADH + propanoyl-CoA + CO2 = 2-oxobutanoate + CoA + NAD(+)
Mass and charge balanced.
Compounds:
- NADH (MNXM10; chebi:57945), C21H27N7O14P2, charge -2, SMILES NC(=O)C1=CN([C@@H]2O[C@H](COP(=O)([O-])OP(=O)([O-])OC[C@H]3O[C@@H](N4C=NC5=C4N=CN=C5N)[C@H](O)[C@@H]3O)[C@@H](O)[C@H]2O)C=CC1
- propanoyl-CoA (MNXM1364266; chebi:57392), C24H36N7O17P3S, charge -4, SMILES CCC(=O)SCCNC(=O)CCNC(=O)[C@H](O)C(C)(C)COP(=O)([O-])OP(=O)([O-])OC[C@H]1O[C@@H](N2C=NC3=C2N=CN=C3N)[C@H](O)[C@@H]1OP(=O)([O-])[O-]
- CO2 (MNXM13; chebi:16526), CO2, charge 0, SMILES O=C=O
- 2-oxobutanoate (MNXM159; chebi:16763), C4H5O3, charge -1, SMILES CCC(=O)C(=O)[O-]
- CoA (MNXM727276; chebi:57287), C21H32N7O16P3S, charge -4, SMILES CC(C)(COP(=O)([O-])OP(=O)([O-])OC[C@H]1O[C@@H](N2C=NC3=C2N=CN=C3N)[C@H](O)[C@@H]1OP(=O)([O-])[O-])[C@@H](O)C(=O)NCCC(=O)NCCS
- NAD(+) (MNXM8; chebi:57540), C21H26N7O14P2, charge -1, SMILES NC(=O)C1=CC=C[N+]([C@@H]2O[C@H](COP(=O)([O-])OP(=O)([O-])OC[C@H]3O[C@@H](N4C=NC5=C4N=CN=C5N)[C@H](O)[C@@H]3O)[C@@H](O)[C@H]2O)=C1
EC numbers: 1.2.1.25 (branched-chain alpha-keto acid dehydrogenase system); 1.2.1.M8; 1.2.4.4 (3-methyl-2-oxobutanoate dehydrogenase (2-methylpropanoyl-transferring)); 2.3.1.168 (dihydrolipoyllysine-residue (2-methylpropanoyl)transferase)

The same reaction in each source database:
- BiGG OBDHc (2-Oxobutanoate dehydrogenase, cytosolic): CO2 CO2 + Nicotinamide adenine dinucleotide - reduced + Propanoyl-CoA = 2-Oxobutanoate + Coenzyme A + Nicotinamide adenine dinucleotide
- BiGG OBDHm (2 Oxobutanoate dehydrogenase): CO2 CO2 + Nicotinamide adenine dinucleotide - reduced + Propanoyl-CoA = 2-Oxobutanoate + Coenzyme A + Nicotinamide adenine dinucleotide
- MetaCyc RXN-7790: 2-oxobutanoate + coenzyme A + NAD+ => propanoyl-CoA + CO2 + NADH
- Rhea 33223: 2-oxobutanoate + NAD(+) + CoA = propanoyl-CoA + CO2 + NADH
- SABIO-RK 12886: NAD+ + Coenzyme A + 2-Oxobutyrate = NADH + H+ + CO2 + Propanoyl-CoA
- ModelSEED rxn12777 (2-Oxobutanoate dehydrogenase; OBDHm): NAD + CoA + 2-Oxobutyrate = NADH + CO2 + Propionyl-CoA
- ModelSEED rxn24440 (RXN-7790.c; 2-Oxobutanoate dehydrogenase): NAD + CoA + 2-Oxobutyrate = NADH + CO2 + Propionyl-CoA
- VMH OBDHc: Nicotinamide adenine dinucleotide + 2-Oxobutanoate + Coenzyme A => Nicotinamide adenine dinucleotide - reduced + Carbon dioxide + Propanoyl-CoA
- VMH r1154: Nicotinamide adenine dinucleotide + Coenzyme A + 2-Oxobutanoate => Nicotinamide adenine dinucleotide - reduced + Carbon dioxide + Propanoyl-CoA
